Mechanism of Action of Biguanides: New Answers to a Complex Question
The Mechanism of Action of Biguanides: New Answers to a Complex Question. Laura Di Magno, et al. Cancers (Basel). 2022 Jul;14(13):3220. PMC9265089, F3

AMPK-dependent and AMPK-independent inhibition of tumor growth by biguanides. Supra-pharmacological concentrations of biguanides inhibit complex I, which increases AMP levels and leads to the activation of AMPK. Alternatively, metformin prevents the activation of NFkB pathway by inhibiting the translocation of NFkB to the nucleus. AMPK regulates DICER, cMyc, HIF1α, and Gli1 activity and inhibits mTOR complex, suppressing tumor growth. Biguanides also inhibit Rag GTPases to suppress mTOR signaling.
